A tailoring enzyme of natural product biosynthesis.

Organism: Pyricularia grisea
Cluster: pyrichalasin H (MIBiG BGC0001881)
Cofactors: SAM

Reaction 1: methylation. Methylation of L-tyrosine
  N[C@@H](Cc1ccc(O)cc1)C(=O)O => COc1ccc(C[C@H](N)C(=O)O)cc1 (O-methyltyrosine formation) [intermediate]
  reaction SMARTS: [#6:1]1:[#6:6]:[#6:5](-[#6:8]-[#6@@:9](-[#6:11](-[#8:13])=[#8:12])/[#7:10]):[#6:4]:[#6:3]:[#6:2]:1-[#8:7]>>[#6:1]1:[#6:6]:[#6:5](-[#6:8]-[#6@@:9](-[#6:11](-[#8:13])=[#8:12])/[#7:10]):[#6:4]:[#6:3]:[#6:2]:1-[#8:7]-[#6]
  evidence: Knock-out studies; doi:10.1021/acs.orglett.9b01344

References: doi:10.1021/acs.orglett.9b01344

The enzyme is PyiA, O-methyltransferase (MITE MITE0000211; uniprot A0A4P8WAD3, genpept QCS37511.1).